Organism: Shewanella oneidensis MR-1
Source: RegPrecise 3
Regulator type: Transcription factor
Regulation mode: repressor
Size: 16 genes in 6 operons
Method: comparative genomics reconstruction; positions are relative to the first gene's start codon

Regulated operons:
Operon SO0854-SO0853-SO0852-SO0851-SO0850
  Site: CATGACAACGTTGTCAAA at -83 (score 5.7)
  SO0854 (SO_0854): Type IV pilus biogenesis protein PilE
  SO0853 (SO_0853): Type IV fimbrial biogenesis protein FimT
  SO0852 (SO_0852): Type IV fimbrial biogenesis protein PilV
  SO0851 (SO_0851): prepilin-type cleavage/methylation-like protein
  SO0850 (SO_0850): Type IV fimbrial biogenesis protein PilX
Operon mcp_nag-hex
  Sites: ACTGACAGCGTTGTTATA at -437 (score 5); AATGACAACGCTGTCATC at -290 (score 6.4)
  mcp_nag (SO_3510): N-acetylglucosamine regulated methyl-accepting chemotaxis protein
  hex (SO_3509): Beta-hexosaminidase (EC 3.2.1.52)
Operon omp_nag-trpX-sapC
  Site: CATGACAGCGTTGTCATT at -74 (score 6.2)
  omp_nag (SO_3514): N-acetylglucosamine-regulated TonB-dependent outer membrane receptor
  trpX (SO_3513): Tryptophan halogenase
  sapC (SO_3512): Peptide transport system permease protein sapC (TC 3.A.1.5.5)
Operon cbp
  Site: TTTGACAACGTTGTCTTT at -304 (score 5.6)
  cbp (SO_1072): Chitn and N-acetylglucosamine-binding protein A
Operon nagP
  Site: AATGACAGCGTTGTCTTT at -175 (score 6.1)
  nagP (SO_3503): N-acetylglucosamine transporter, NagP
Operon nagK-nagB2-nagA-nagX
  Site: AATGACAACGCTGTCATT at -115 (score 6.4)
  nagK (SO_3507): N-acetylglucosamine kinase of eukaryotic type (EC 2.7.1.59)
  nagB2 (SO_3506): Glucosamine-6-phosphate deaminase [isomerizing], alternative (EC 3.5.99.6)
  nagA (SO_3505): N-acetylglucosamine-6-phosphate deacetylase (EC 3.5.1.25)
  nagX (SO_3504): N-acetylglucosamine related transporter, NagX

Regulon: NagR regulon
Biological process: N-acetylglucosamine utilization
Effector: N-acetylglucosamine
Regulator family: LacI
Regulator locus tag: SO_3516
Regulog: NagR - Shewanellaceae
